Ethacrynic Acid
Cavia, Comparative Toxicogenomics Database, MeSH D004976

Interactions in context:
- [Kanamycin co-treated with Ethacrynic Acid] results in decreased expression of PVALB protein (PMID 18220258)
